GBX2 (gastrulation brain homeobox 2)
Signalling relations curated in SPIKE. Organism: Homo sapiens.

Upstream: WNT1 activates (+) GBX2 [Jayasena 2008, PMID 18495817]